Oxidative Phosphorylation (SMP0000936, PW000919)

Organism: Escherichia coli
Category: Metabolite Pathway / Metabolic

Reactions and transport
1. Succinic acid + Ubiquinone-1 => Fumaric acid + Ubiquinol-1; catalysed by succinate:quinone oxidoreductase (sdhA, sdhB, sdhD, sdhC)
2. Oxygen [Cytosol] + 2 Ubiquinol-1 [Inner Membrane] + 4 Hydrogen Ion [Cytosol] => 2 Water [Cytosol] + 4 Hydrogen Ion [Periplasmic Space] + 2 Ubiquinone-1 [Inner Membrane]; catalysed by cytochrome bd-II terminal oxidase (appC, appB) in Inner Membrane; EC 1.10.3.10
3. NADH [Cytosol] + 5 Hydrogen Ion [Cytosol] + Ubiquinone-1 [Inner Membrane] => Hydrogen Ion [Periplasmic Space] + NAD [Cytosol] + Ubiquinol-1 [Inner Membrane]; catalysed by NADH:ubiquinone oxidoreductase I (nuoA, nuoF, nuoL, nuoE, nuoN, nuoK, nuoI, nuoM, nuoG, nuoC, nuoB, nuoH, nuoJ) in Inner Membrane; EC 1.6.99.5
4. Oxygen [Cytosol] + 8 Hydrogen Ion [Cytosol] + 2 Ubiquinol-1 [Inner Membrane] => 2 Water [Cytosol] + 8 Hydrogen Ion [Periplasmic Space] + 2 Ubiquinone-1 [Inner Membrane]; catalysed by cytochrome bo terminal oxidase (cyoB, cyoA, cyoD, cyoC) in Inner Membrane
5. 2 Ubiquinol-1 [Inner Membrane] + Oxygen [Cytosol] + 4 Hydrogen Ion [Cytosol] => 2 Ubiquinone-1 [Inner Membrane] + 2 Water [Cytosol] + 4 Hydrogen Ion [Periplasmic Space]; catalysed by cytochrome bd-I terminal oxidase (cydB, cydA, cydX) in Inner Membrane; EC 1.10.3.14

Linked pathways
Porphyrin Metabolism (SMP0000953)

Proteins
succinate dehydrogenase, FeS subunit (sdhB, P07014); succinate:quinone oxidoreductase, FAD binding protein (sdhA, P0AC41); succinate dehydrogenase fumarate reductase, membrane anchor subunit (sdhD, P0AC44); succinate dehydrogenase (sdhC, P69054); Cytochrome o ubiquinol oxidase protein cyoD (cyoD, P0ABJ6); Cytochrome d ubiquinol oxidase subunit 2 (cydB, P0ABK2); cytochrome bd-I terminal oxidase - CydX subunit (cydX, P56100); Ubiquinol oxidase subunit 1 (cyoB, P0ABI8); NADH-quinone oxidoreductase subunit B (nuoB, P0AFC7); NADH-quinone oxidoreductase subunit A (nuoA, P0AFC3); Ubiquinol oxidase subunit 2 (cyoA, P0ABJ1); NADH-quinone oxidoreductase subunit K (nuoK, P0AFE4); NADH-quinone oxidoreductase subunit J (nuoJ, P0AFE0); NADH-quinone oxidoreductase subunit I (nuoI, P0AFD6); NADH-quinone oxidoreductase subunit H (nuoH, P0AFD4); NADH-quinone oxidoreductase subunit E (nuoE, P0AFD1); NADH-quinone oxidoreductase subunit N (nuoN, P0AFF0); NADH-quinone oxidoreductase subunit M (nuoM, P0AFE8); Cytochrome bd-II oxidase subunit 2 (appB, P26458); Cytochrome d ubiquinol oxidase subunit 1 (cydA, P0ABJ9); Cytochrome bd-II oxidase subunit 1 (appC, P26459); NADH-quinone oxidoreductase subunit F (nuoF, P31979); NADH-quinone oxidoreductase subunit L (nuoL, P33607); Cytochrome o ubiquinol oxidase subunit 3 (cyoC, P0ABJ3); NADH-quinone oxidoreductase subunit G (nuoG, P33602); NADH-quinone oxidoreductase subunit C/D (nuoC, P33599)

Metabolites
Fumaric acid; Hydrogen Ion; NAD; NADH; Oxygen; Succinic acid; Ubiquinol-1; Ubiquinone-1; Water

Summary
The process of oxidative phosphorylation involves multiple interactions of ubiquinone with succinic acid, resulting in a fumaric acid and ubiquinol. Ubiquinone interacts with succinic acid through a succinate:quinone oxidoreductase resulting in a fumaric acid an ubiquinol. This enzyme has various cofactors, ferroheme b, 2FE-2S, FAD, and 3Fe-4S iron-sulfur cluster. Then 2 ubiquinol interact with oxygen and 4 hydrogen ion through a cytochrome bd-I terminal oxidase resulting in a 4 hydrogen ion transferred into the periplasmic space, 2 water returned into the cytoplasm and 2 ubiquinone, which stay in the inner membrane. The ubiquinone interacts with succinic acid through a succinate:quinone oxidoreductase resulting in a fumaric acid an ubiquinol. Then 2 ubiquinol interacts with oxygen and 4 hydrogen ion through a cytochrome bd-II terminal oxidase resulting in a 4 hydrogen ion transferred into the periplasmic space, 2 water returned into the cytoplasm and 2 ubiquinone, which stay in the inner membrane. The ubiquinone interacts with succinic acid through a succinate:quinone oxidoreductase resulting in a fumaric acid an ubiquinol. The 2 ubiquinol interact with oxygen and 8 hydrogen ion through a cytochrome bo terminal oxidase resulting in a 8 hydrogen ion transferred into the periplasmic space, 2 water returned into the cytoplasm and 2 ubiquinone, which stays in the inner membrane. The ubiquinone then interacts with 5 hydrogen ion through a NADH dependent ubiquinone oxidoreductase I resulting in NAD, hydrogen ion released into the periplasmic space and an ubiquinol. The ubiquinol is then processed reacting with oxygen, and 4 hydrogen through a ion cytochrome bd-I terminal oxidase resulting in 4 hydrogen ions released into the periplasmic space, 2 water molecules into the cytoplasm and 2 ubiquinones. The ubiquinone then interacts with 5 hydrogen ion through a NADH dependent ubiquinone oxidoreductase I resulting in NAD, hydrogen ion released into the periplasmic space and an ubiquinol. The 2 ubiquinol interact with oxygen and 8 hydrogen ion through a cytochrome bo terminal oxidase resulting in a 8 hydrogen ion transferred into the periplasmic space, 2 water returned into the cytoplasm and 2 ubiquinone, which stays in the inner membrane.

References
PMID 3122832, PMID 8892824, PMID 1850294, PMID 22392981, PMID 6365921, PMID 6383359, PMID 8905232, PMID 9278503, PMID 2843510, PMID 16738553, PMID 1658595